beta-Alanine metabolism in Geobacillus icigianus
Subsystem of Kulyashov2020 - Genome-Scale Metabolic Model for Geobacillus icigianus (BioModels BIOMD0000001091), a genome-scale metabolic model of Geobacillus icigianus. It holds 11 reactions and 42 genes.
The model assigns no subsystems; reactions are grouped by the KEGG pathway of their KEGG reaction, so a group may be only a fragment of its pathway.

1. 3-Oxopropanoate:NAD+ oxidoreductase (decarboxylating, CoA-acetylating), EC 1.2.1.18, 1.2.1.27
   CoA + 3-Oxopropanoate + NAD ⇌ Acetyl-CoA + CO2 + NADH  (cytosol)
   Genes: EP10_06265 or KFX34732.1

2. N-Acetyl-beta-alanine amidohydrolase, EC 3.5.1.21
   N-Acetyl-beta-alanine + H2O ⇌ Acetate + beta-Alanine  (cytosol)
   Genes: KFX32611.1 and EP10_12000

3. beta-Alanyl-N(pai)-methyl-L-histidine hydrolase, EC 3.4.13.20, 3.4.13.5
   Anserine + H2O ⇌ 1-Methylhistidine + beta-Alanine  (cytosol)
   Genes: KFX34311.1

4. 3-aminopropanal:NAD+ oxidoreductase, EC 1.2.1.19, 1.2.1.-, 1.2.1.5, 1.2.1.3
   beta-Alanine + 2 H+ + NADH ⇌ 3-Aminopropanal + H2O + NAD  (cytosol)
   Genes: KFX35753.1 and EP10_03375 and KFX31007.1 and KFX31370.1 and EP10_02870 and KFX34696.1 and KFX35669.1 and EP10_18170

5. (R)-Pantoate:beta-alanine ligase (AMP-forming), EC 6.3.2.1
   beta-Alanine + ATP + Pantoate → AMP + 2 H+ + PAN + PPi  (cytosol)
   Genes: EP10_07480 and KFX34157.1

6. 3-Hydroxypropionyl-CoA hydro-lyase, EC 4.2.1.17, 4.2.1.116
   3-Hydroxypropanoyl-CoA ⇌ H2O + Acrylyl-CoA  (cytosol)
   Genes: EP10_18135 and KFX34218.1 and KFX33335.1 and EP10_06060 and EP10_09775 and KFX31668.1 and EP10_12550 and KFX33662.1 and KFX34694.1 and KFX32533.1 and EP10_14565 and KFX31000.1 and EP10_12545 and KFX32534.1

7. beta-alanyl-CoA ammonia-lyase (acryloyl-CoA-forming), EC 4.3.1.6
   beta-Alanyl-CoA ⇌ NH3 + Acrylyl-CoA  (cytosol)
   Genes: KFX34239.1 and EP10_07380

8. 5,6-Dihydrouracil:NAD+ oxidoreductase, EC 1.3.1.1
   Hydrouracil + NAD ⇌ H+ + NADH + Uracil  (cytosol)
   Genes: EP10_12385 and KFX32682.1

9. 5,6-Dihydrouracil amidohydrolase, EC 3.5.2.2
   Hydrouracil + H2O → 3-Ureidopropanoate + H+  (cytosol)
   Genes: KFX32827.1 and KFX32571.1 and KFX30945.1

10. L-aspartate 1-carboxy-lyase (beta-alanine-forming), EC 4.1.1.11, 4.1.1.15
   L-Aspartate + H+ → beta-Alanine + CO2  (cytosol)
   Genes: EP10_07485 or (EP10_14330 and KFX31625.1 and KFX36496.1)

11. 4-aminobutanal:NAD+ 1-oxidoreductase, EC 1.2.1.19, 1.2.1.-, 1.2.1.3
   4-Aminobutanal + H2O + NAD → GABA + 2 H+ + NADH  (cytosol)
   Genes: (KFX35753.1 and EP10_03375 and KFX31007.1 and EP10_02870 and KFX31370.1 and KFX34696.1 and KFX35669.1 and EP10_18170) or (EP10_17245 and KFX31171.1)

Genes: EP10_06265, KFX34732.1, KFX32611.1, EP10_12000, KFX34311.1, EP10_18135, KFX34218.1, KFX33335.1, EP10_06060, EP10_09775, KFX31668.1, EP10_12550, KFX33662.1, KFX34694.1, KFX32533.1, EP10_14565, KFX31000.1, EP10_12545, KFX32534.1, EP10_12385, KFX32682.1, KFX34239.1, EP10_07380, KFX32827.1, KFX32571.1, KFX30945.1, EP10_07485, EP10_14330, KFX31625.1, KFX36496.1, KFX35753.1, EP10_03375, KFX31007.1, EP10_02870, KFX31370.1, KFX34696.1, KFX35669.1, EP10_18170, EP10_17245, KFX31171.1, EP10_07480, KFX34157.1